Reaction: ATP + L-Fucose <-> ADP + beta-L-Fucose 1-phosphate (SABIO-RK)
Rhea Reaction: 13244 13243 13242 13241
MetaCyc Reaction: FUCOKINASE-RXN

Sus scrofa: fucokinase (EC 2.7.1.52). Source: The metabolism of L-fucose. 3. The enzymatic synthesis of beta-L-fucose 1-phosphate (PMID 5646161).
  - ATP + L-Fucose => beta-L-Fucose 1-phosphate + ADP; tissue liver; cofactor Mg2+; rate law Michaelis-Menten; pH 8, 37 °C; Km(L-Fucose) 0.00012 M, concentration(L-Fucose) 5e-05 to 0.0004 M, concentration(ATP) 0.005 M, concentration(Mg2+) 0.002 M